(4-(m-Chlorophenylcarbamoyloxy)-2-butynyl)trimethylammonium Chloride
organism not stated, Comparative Toxicogenomics Database, MeSH D008455

(4-(m-Chlorophenylcarbamoyloxy)-2-butynyl)trimethylammonium Chloride binds to protein:
- CHRM1 (PMID 18991861)

Interactions in context:
- (4-(m-Chlorophenylcarbamoyloxy)-2-butynyl)trimethylammonium Chloride binds to and results in increased activity of CHRM1 protein (PMID 2459756)
